S-adenosyl-L-methionine biosynthesis in Geobacter sulfurreducens (strain ATCC 51573 / DSM 12127 / PCA)

Class: Amino-acid biosynthesis

Sub-pathway: S-adenosyl-L-methionine from L-methionine
Step 1 of 1: S-adenosylmethionine synthase, gene metK (GSU1880), UniProt P61946, EC 2.5.1.6
  L-methionine + ATP + H2O = S-adenosyl-L-methionine + phosphate + diphosphate [RHEA:21080]
  Cofactors: Mg(2+), K(+)
  Location: Cytoplasm
  Evidence for the pathway: by sequence model
